SBML model, repository sybila/biodivine-boolean-models: Toll Pathway of Drosophila Signaling Pathway

Publication: PMID 23868318

A limited number of signalling pathways are involved in the specification of cell fate during the development of all animals. Several of these pathways were originally identified in Drosophila. To clarify their roles, and possible cross-talk, we have built a logical model for the nine key signalling pathways recurrently used in metazoan development. In each case, we considered the associated ligands, receptors, signal transducers, modulators, and transcription factors reported in the literature. Implemented using the logical modelling software GINsim, the resulting models qualitatively recapitulate the main characteristics of each pathway, in wild type as well as in various mutant situations (e.g. loss-of-function or gain-of-function). These models constitute pluggable modules that can be used to assemble comprehensive models of complex developmental processes. Moreover, these models of Drosophila pathways could serve as scaffolds for more complicated models of orthologous mammalian pathways. Comprehensive model annotations and GINsim files are provided for each of the nine considered pathways.

Compartments: extracellular; cytosol

Species
- Slmb: symbol S_4; in extracellular; fixed. F-box protein Supernumary limbs (SLMB) UniProt ID: Q9VDE3 Gene Name: slmb Gene ID: 42504
- Nec: symbol S_7; in extracellular; fixed. necrotic (Nec) gene codes for the serine protease inhibitor (Serpin) SPN43Ac UniProt ID: Q6V6F8 Gene Name: nec
- MyD88: symbol S_1; in cytosol; initial 0; levels 0-1. adaptor protein UniProt ID: Q7K105
- Spz: symbol S_2; in cytosol; initial 0; levels 0-1. Protein spaetzle of the Toll pathway ligand UniProt ID: P48607
- Tube: symbol S_3; in cytosol; initial 0; levels 0-1. Tube adaptor protein UniProt ID: P22812 Gene Name: tub Gene ID: 40554
- Pelle: symbol S_5; in cytosol; initial 0; levels 0-1. Pelle is a serine, threonine kinase. UniProt ID: Q05652 Gene Name: pll Gene ID: 432
- Toll: symbol S_6; in cytosol; initial 0; levels 0-1. Drosophila Toll receptor family Gene Name: TI Gene ID: 43222
- Cactus: symbol S_8; in cytosol; initial 0; levels 0-1. a IkB factor Cactus UniProt ID: Q03017 Gene Name: cact Gene ID: 34969
- Dif: symbol S_9; in cytosol; initial 0; levels 0-1. dorsal-related immune responsive gene UniProt ID: P98149 Gene Name: Dif Gene ID: 35
- Dorsal: symbol S_10; in cytosol; initial 0; levels 0-1. embryonic polarity proteindorsal
- Targets: symbol S_11; in cytosol; initial 0; levels 0-1. Target nodes from the paper [1]

Logical rules
- MyD88: level 1 if S_6 = 1; otherwise 0
   inputs: Toll (activates)
   Toll activates MyD88 [1, 2, 3, 4].
- Spz: level 1 if not (S_7 = 1); otherwise 0
   inputs: Nec (inhibits)
   Nec inhibits Spz [1]
- Tube: level 1 if S_1 = 1; otherwise 0
   inputs: MyD88 (activates)
   MyD88 positively regulates Tube [1]
- Pelle: level 1 if S_3 = 1; otherwise 0
   inputs: Tube (activates)
   Tube activates Pelle [1, 2, 3].
- Toll: level 1 if S_2 = 1; otherwise 0
   inputs: Spz (activates)
   Spz activates Toll [1]
- Cactus: level 1 if not (S_5 = 1 and S_4 = 1); otherwise 0
   inputs: Pelle (inhibits), Slmb (regulates)
   Pelle and Slmb inhibit Cactus [1, 2, 3].
- Dif: level 1 if not (S_8 = 1); otherwise 0
   inputs: Cactus (inhibits)
   Cactus inhibits Dif [1, 2, 3].
- Dorsal: level 1 if not (S_8 = 1); otherwise 0
   inputs: Cactus (inhibits)
   Cactus inhibits Dorsal [1]
- Targets: level 1 if S_10 = 1 or S_9 = 1; otherwise 0
   inputs: Dorsal (activates), Dif (activates)
   Dif activates the Target nodes [1]. Dorsal activates the Target nodes [1]